Relations of Homo sapiens RNF5P1 in Comparative Toxicogenomics Database, through Pathway Commons

RNF5P1 is affected by Arsenic [PMID 25304211]; Resveratrol [PMID 23557933]; benzo[a]pyrene [PMID 27901495, 32234424]; fipronil [PMID 28991164].